Other types of O-glycan biosynthesis
Source: KEGG, through Pathway Commons. Organism: Homo sapiens.
Genes (12): B3GLCT, B4GALT3, GXYLT1, LFNG, MGAT5B, OGT, PLOD3, POFUT1, POGLUT1, POMGNT1, POMT1, ST6GAL1
Small molecules (21): (3beta,24R,24'R)-fucosterol epoxide; (R)-3-hydroxybutyric acid; CMP-N-acetyl-beta-neuraminic acid; GDP-L-fucose; Procollagen 5-(D-galactosyl)-L-lysine; Protein serine; UDP; UDP-D-galactose; UDP-N-acetyl-alpha-D-glucosamine; UDP-alpha-D-glucose; UDP-alpha-D-xylose; all-trans-retinyl palmitate; benzaldehyde; bupivacaine; cytidine 5'-monophosphate; dolichyl D-mannosyl phosphate; dolichyl phosphate; isoquinolin-1(2H)-one; nigakihemiacetal A; procollagen 5-hydroxy-L-lysine; vibriobactin
The pairs below are inferred automatically from reactions and complexes. Any citations are for those, not for the pair itself.

Binary relations derived from the pathway's reactions:
B3GLCT catalyses a step that precedes the step catalysed by B4GALT3, GXYLT1, LFNG, MGAT5B, OGT, PLOD3, POFUT1, POGLUT1, POMGNT1.
B4GALT3 catalyses a step that precedes the step catalysed by B3GLCT, GXYLT1, LFNG, MGAT5B, OGT, PLOD3, POGLUT1, POMGNT1; ST6GAL1 [PMID 4723915, 9405390].
GXYLT1 catalyses a step that precedes the step catalysed by B3GLCT, B4GALT3, LFNG, MGAT5B, OGT, PLOD3, POGLUT1, POMGNT1.
LFNG catalyses a step that precedes the step catalysed by B3GLCT, B4GALT3, GXYLT1, MGAT5B, OGT, PLOD3, POFUT1, POGLUT1, POMGNT1.
MGAT5B catalyses a step that precedes the step catalysed by B3GLCT, B4GALT3, GXYLT1, LFNG, OGT, PLOD3, POGLUT1, POMGNT1.
OGT catalyses a step that precedes the step catalysed by B3GLCT, B4GALT3, GXYLT1, LFNG, MGAT5B, PLOD3, POFUT1, POGLUT1, POMGNT1, POMT1.
PLOD3 catalyses a step that precedes the step catalysed by B3GLCT, B4GALT3, GXYLT1, LFNG, MGAT5B, OGT, POGLUT1, POMGNT1.
POFUT1 catalyses a step that precedes the step catalysed by B3GLCT, LFNG, OGT, POGLUT1, POMT1.
POGLUT1 catalyses a step that precedes the step catalysed by B3GLCT, B4GALT3, GXYLT1, LFNG, MGAT5B, OGT, PLOD3, POFUT1, POMGNT1, POMT1.
POMGNT1 catalyses a step that precedes the step catalysed by B3GLCT, B4GALT3, GXYLT1, LFNG, MGAT5B, OGT, PLOD3, POGLUT1, POMT1.
POMT1 catalyses a step that precedes the step catalysed by OGT, POFUT1, POGLUT1, POMGNT1.
ST6GAL1 catalyses a step that precedes the step catalysed by B4GALT3.
Each of Procollagen 5-(D-galactosyl)-L-lysine, procollagen 5-hydroxy-L-lysine is consumed under control of PLOD3.
UDP-D-galactose is consumed under control of B4GALT3, PLOD3.
(3beta,24R,24'R)-fucosterol epoxide is consumed under control of OGT.
Each of dolichyl D-mannosyl phosphate, dolichyl phosphate is consumed under control of POMT1.
Each of UDP-alpha-D-xylose, vibriobactin is consumed under control of GXYLT1.
UDP-N-acetyl-alpha-D-glucosamine is consumed under control of LFNG, MGAT5B, OGT, POMGNT1.
Each of CMP-N-acetyl-beta-neuraminic acid, cytidine 5'-monophosphate, bupivacaine, nigakihemiacetal A is consumed under control of ST6GAL1.
GDP-L-fucose is consumed under control of POFUT1 [PMID 11524432, 12486116, 15692013, 18347015, 21464368].
(R)-3-hydroxybutyric acid is consumed under control of MGAT5B, POMGNT1.
benzaldehyde is consumed under control of MGAT5B.
all-trans-retinyl palmitate is consumed under control of B3GLCT.
UDP is consumed under control of B3GLCT, B4GALT3, GXYLT1, LFNG, MGAT5B, OGT, PLOD3, POGLUT1, POMGNT1.
isoquinolin-1(2H)-one is consumed under control of POMGNT1, POMT1.
UDP-alpha-D-glucose is consumed under control of B3GLCT, PLOD3, POGLUT1.
Protein serine is consumed under control of OGT [PMID 2137449]; POFUT1, POGLUT1, POMT1.
Procollagen 5-(D-galactosyl)-L-lysine is used to produce UDP, UDP-D-galactose, procollagen 5-hydroxy-L-lysine.
Each of UDP-D-galactose, procollagen 5-hydroxy-L-lysine is used to produce Procollagen 5-(D-galactosyl)-L-lysine, UDP.
(3beta,24R,24'R)-fucosterol epoxide is used to produce Protein serine, UDP-N-acetyl-alpha-D-glucosamine.
dolichyl D-mannosyl phosphate is used to produce dolichyl phosphate, isoquinolin-1(2H)-one.
UDP-alpha-D-xylose is used to produce UDP, vibriobactin.
dolichyl phosphate is used to produce Protein serine, dolichyl D-mannosyl phosphate.
UDP-N-acetyl-alpha-D-glucosamine is used to produce (3beta,24R,24'R)-fucosterol epoxide, (R)-3-hydroxybutyric acid, UDP, benzaldehyde.
CMP-N-acetyl-beta-neuraminic acid is used to produce bupivacaine, cytidine 5'-monophosphate, nigakihemiacetal A.
(R)-3-hydroxybutyric acid is used to produce UDP, UDP-N-acetyl-alpha-D-glucosamine, benzaldehyde, isoquinolin-1(2H)-one.
benzaldehyde is used to produce (R)-3-hydroxybutyric acid, UDP-N-acetyl-alpha-D-glucosamine.
Each of cytidine 5'-monophosphate, bupivacaine, nigakihemiacetal A is used to produce CMP-N-acetyl-beta-neuraminic acid.
all-trans-retinyl palmitate is used to produce UDP-alpha-D-glucose.
UDP is used to produce (R)-3-hydroxybutyric acid, Procollagen 5-(D-galactosyl)-L-lysine, Protein serine, UDP-D-galactose, UDP-N-acetyl-alpha-D-glucosamine, UDP-alpha-D-glucose, UDP-alpha-D-xylose, isoquinolin-1(2H)-one, procollagen 5-hydroxy-L-lysine.
isoquinolin-1(2H)-one is used to produce (R)-3-hydroxybutyric acid, Protein serine, UDP, dolichyl D-mannosyl phosphate.
UDP-alpha-D-glucose is used to produce UDP, all-trans-retinyl palmitate.
Protein serine is used to produce (3beta,24R,24'R)-fucosterol epoxide, UDP, dolichyl phosphate, isoquinolin-1(2H)-one.
vibriobactin is used to produce UDP-alpha-D-xylose.
B3GLCT controls production of UDP-alpha-D-glucose, all-trans-retinyl palmitate; UDP [PMID 19796186, 23889335, 25544610].
B4GALT3 controls production of UDP, UDP-D-galactose.
GXYLT1 controls production of UDP, UDP-alpha-D-xylose, vibriobactin.
LFNG controls production of UDP, UDP-N-acetyl-alpha-D-glucosamine.
MGAT5B controls production of (R)-3-hydroxybutyric acid, UDP, UDP-N-acetyl-alpha-D-glucosamine, benzaldehyde.
OGT controls production of (3beta,24R,24'R)-fucosterol epoxide, Protein serine, UDP, UDP-N-acetyl-alpha-D-glucosamine.
PLOD3 controls production of Procollagen 5-(D-galactosyl)-L-lysine, UDP, UDP-D-galactose, UDP-alpha-D-glucose, procollagen 5-hydroxy-L-lysine.
POFUT1 controls production of GDP-L-fucose, Protein serine.
POGLUT1 controls production of UDP [PMID 18243100, 21490058]; Protein serine, UDP-alpha-D-glucose.
POMGNT1 controls production of (R)-3-hydroxybutyric acid, UDP, UDP-N-acetyl-alpha-D-glucosamine, isoquinolin-1(2H)-one.
POMT1 controls production of Protein serine, dolichyl D-mannosyl phosphate, dolichyl phosphate, isoquinolin-1(2H)-one.
ST6GAL1 controls production of CMP-N-acetyl-beta-neuraminic acid, bupivacaine, nigakihemiacetal A; cytidine 5'-monophosphate [PMID 16474139].
Procollagen 5-(D-galactosyl)-L-lysine reacts with UDP, UDP-alpha-D-glucose.
UDP-D-galactose reacts with procollagen 5-hydroxy-L-lysine.
Each of (3beta,24R,24'R)-fucosterol epoxide, (R)-3-hydroxybutyric acid, benzaldehyde, all-trans-retinyl palmitate reacts with UDP.
Each of dolichyl D-mannosyl phosphate, GDP-L-fucose, UDP-alpha-D-glucose reacts with Protein serine.
dolichyl phosphate reacts with isoquinolin-1(2H)-one.
UDP-N-acetyl-alpha-D-glucosamine reacts with (R)-3-hydroxybutyric acid, Protein serine, isoquinolin-1(2H)-one.
cytidine 5'-monophosphate reacts with bupivacaine, nigakihemiacetal A.
UDP reacts with vibriobactin.